Pathway: alpha-ribazole biosynthesis
Organism: Pseudomonas fluorescens (strain SBW25)

Class: Nucleoside biosynthesis

Sub-pathway: alpha-ribazole from 5,6-dimethylbenzimidazole
Step 1 of 2: Nicotinate-nucleotide--dimethylbenzimidazole phosphoribosyltransferase, gene cobT (PFLU_4483), UniProt C3K0Y8, EC 2.4.2.21
  5,6-dimethylbenzimidazole + nicotinate beta-D-ribonucleotide = alpha-ribazole 5'-phosphate + nicotinate + H(+) [RHEA:11196]
  Function: Catalyzes the synthesis of alpha-ribazole-5'-phosphate from nicotinate mononucleotide (NAMN) and 5,6-dimethylbenzimidazole (DMB).
  Evidence for the pathway: by sequence model
